purine-containing compound salvage (GO:0043101)
Organism: Schizosaccharomyces pombe
Type: Gene Ontology causal activity model
Gene products: SPAC1805.16c, SPBC887.17, ada1, ade10, ado1, apt1, dea2, dea3, gua1, gua2, gud1, hpt1, ifn1, isn1, npt1, pgm2, uro1, xan1

Activities:
1. adenosine kinase activity, enabled by ado1 [biological aspect of ancestor, sequence similarity: GO_REF:0000024, GO_REF:0000033]
   ATP(4-) (located in cytosol) + adenosine (located in cytosol) => adenosine 5'-monophosphate(2-) (located in cytosol) + ADP(3-) (located in cytosol) [GO_REF:0000024, GO_REF:0000033]
   occurs in: cytosol [GO_REF:0000033, PMID 16823372]
   part of: adenosine salvage [GO_REF:0000111]

2. adenine phosphoribosyltransferase activity, enabled by apt1 [direct assay: PMID 20306, PMID 5123876]
   5-O-phosphonato-alpha-D-ribofuranosyl diphosphate(5-) (located in cytosol) + adenine (located in cytosol) => adenosine 5'-monophosphate(2-) (located in cytosol) [GO_REF:0000033, PMID 20306, PMID 5123876]
   occurs in: cytosol [PMID 16823372]
   part of: AMP salvage [GO_REF:0000033, PMID 20306]

3. AMP deaminase activity, enabled by ada1 [direct assay: PMID 8440738]
   adenosine 5'-monophosphate(2-) (located in cytosol) => IMP(2-) (located in cytosol) + ammonium (located in cytosol) [PMID 8440738, PMID 8496185]
   occurs in: cytosol [GO_REF:0000033, PMID 16823372]
   part of: IMP salvage [GO_REF:0000002]

4. adenine deaminase activity, enabled by dea2 [direct assay: PMID 14643670, PMID 18673302]
   adenine (located in cytosol) => ammonium (located in cytosol) + hypoxanthine (located in cytosol) [GO_REF:0000033, PMID 14643670, PMID 18673302]
   occurs in: cytosol [PMID 16823372]
   part of: hypoxanthine salvage [GO_REF:0000033, PMID 14643670, PMID 18673302]

5. adenine deaminase activity, enabled by dea3 [biological aspect of ancestor: GO_REF:0000033]
   adenine (located in cytosol) => ammonium (located in cytosol) + hypoxanthine (located in cytosol) [GO_REF:0000033]
   occurs in: cytosol [PMID 16823372]
   part of: hypoxanthine salvage [GO_REF:0000033]

6. nicotinate phosphoribosyltransferase activity, enabled by npt1 [biological aspect of ancestor, evidence: GO_REF:0000002, GO_REF:0000033]
   input: ATP(4-) (located in cytosol) [PMID 8496185]; 5-O-phosphonato-alpha-D-ribofuranosyl diphosphate(5-) (located in cytosol) [PMID 20306, PMID 5123876]; nicotinate (located in cytosol) [GO_REF:0000002, GO_REF:0000033]
   occurs in: cytosol [GO_REF:0000033]
   part of: NAD+ biosynthetic process via the salvage pathway [GO_REF:0000033]

7. adenine transmembrane transporter activity, enabled by SPBC887.17 [sequence similarity: GO_REF:0000024]
   adenine (located in extracellular matrix) => adenine (located in cytosol) [GO_REF:0000024]
   occurs in: plasma membrane [GO_REF:0000033]
   part of: adenine import across plasma membrane [GO_REF:0000111]

8. IMP cyclohydrolase activity, enabled by ade10 [biological aspect of ancestor, direct assay, mutant phenotype: GO_REF:0000033, PMID 24186301, PMID 9802209]
   occurs in: cytosol [GO_REF:0000033, PMID 16823372]
   output: IMP(2-) (located in cytosol) [GO_REF:0000033, PMID 24186301, PMID 9802209]
   part of: 'de novo' IMP biosynthetic process [GO_REF:0000033, PMID 24186301]

9. alpha-ketoglutarate-dependent xanthine dioxygenase activity, enabled by xan1 [biological aspect of ancestor, direct assay: GO_REF:0000033, PMID 15948966]
   9H-xanthine (located in cytosol) + 2-oxoglutarate(2-) (located in cytosol) => succinate(2-) (located in cytosol) + 7,9-dihydro-1H-purine-2,6,8(3H)-trione (located in cytosol) [GO_REF:0000033, PMID 15948966, PMID 5123876]
   occurs in: cytosol [PMID 16823372]
   part of: xanthine catabolic process [GO_REF:0000033, PMID 15948966]

10. urate oxidase activity, enabled by uro1 [biological aspect of ancestor, experimental: GO_REF:0000033, PMID 24177583]
   input: 7,9-dihydro-1H-purine-2,6,8(3H)-trione (located in cytosol) [GO_REF:0000033, PMID 24177583]
   occurs in: cytosol [PMID 16823372]
   part of: urea metabolic process [GO_REF:0000111]

11. hypoxanthine phosphoribosyltransferase activity, enabled by hpt1 [direct assay: PMID 5123876]
   5-O-phosphonato-alpha-D-ribofuranosyl diphosphate(5-) (located in cytosol) + hypoxanthine (located in cytosol) => IMP(2-) (located in cytosol) [PMID 20306, PMID 5123876]
   occurs in: cytosol [GO_REF:0000111]
   part of: IMP salvage [PMID 5123876]

12. 5'-nucleotidase activity, enabled by isn1 [biological aspect of ancestor: GO_REF:0000033]
   IMP(2-) (located in cytosol) => inosine (located in cytosol) [GO_REF:0000033, PMID 4708672, PMID 8346915]
   occurs in: cytosol [PMID 16823372]
   part of: inosine salvage [GO_REF:0000033]

13. purine-nucleoside phosphorylase activity, enabled by SPAC1805.16c [biological aspect of ancestor: GO_REF:0000033]
   inosine (located in cytosol) => hypoxanthine (located in cytosol) + alpha-D-ribose 1-phosphate(2-) (located in cytosol) [GO_REF:0000033]
   occurs in: cytosol [GO_REF:0000033, PMID 16823372]
   part of: purine nucleobase salvage [GO_REF:0000111]

14. IMP dehydrogenase activity, enabled by gua1 [direct assay: PMID 4309177]
   IMP(2-) (located in cytosol) => 5'-xanthylate(2-) (located in cytosol) [PMID 4309177, PMID 4708672, PMID 8346915]
   occurs in: cytosol [PMID 16823372]
   part of: XMP salvage [GO_REF:0000111]

15. guanine phosphoribosyltransferase activity, enabled by hpt1 [direct assay: PMID 20306, PMID 5123876]
   5-O-phosphonato-alpha-D-ribofuranosyl diphosphate(5-) (located in cytosol) + guanine (located in cytosol) => guanosine 5'-monophosphate(2-) (located in cytosol) [GO_REF:0000033, PMID 20306, PMID 5123876]
   occurs in: cytosol [GO_REF:0000111]
   part of: GMP salvage [GO_REF:0000033, PMID 20306, PMID 5123876]

16. guanine deaminase activity, enabled by gud1 [biological aspect of ancestor: GO_REF:0000033]
   guanine (located in cytosol) => ammonium (located in cytosol) + 9H-xanthine (located in cytosol) [GO_REF:0000033]
   occurs in: cytosol [GO_REF:0000033, PMID 16823372]
   part of: guanine metabolic process [GO_REF:0000033]

17. xanthine phosphoribosyltransferase activity, enabled by hpt1 [direct assay: PMID 5123876]
   5-O-phosphonato-alpha-D-ribofuranosyl diphosphate(5-) (located in cytosol) + 9H-xanthine (located in cytosol) => 5'-xanthylate(2-) (located in cytosol) [PMID 20306, PMID 5123876]
   occurs in: cytosol [GO_REF:0000111]
   part of: XMP salvage [GO_REF:0000033]

18. GMP synthase activity, enabled by gua2 [biological aspect of ancestor: GO_REF:0000033]
   ATP(4-) (located in cytosol) + ammonium (located in cytosol) + 5'-xanthylate(2-) (located in cytosol) => adenosine 5'-monophosphate(2-) (located in cytosol) + guanosine 5'-monophosphate(2-) (located in cytosol) [GO_REF:0000033, PMID 8496185]
   occurs in: cytosol [PMID 16823372]
   part of: GMP salvage [GO_REF:0000111]

19. 5'-nucleotidase activity, enabled by ifn1 [direct assay: PMID 41744897]
   guanosine 5'-monophosphate(2-) (located in cytosol) => guanosine (located in cytosol) [PMID 41744897]
   occurs in: cytosol [PMID 16823372]
   part of: purine ribonucleoside salvage [GO_REF:0000111]

20. purine-nucleoside phosphorylase activity, enabled by SPAC1805.16c [biological aspect of ancestor: GO_REF:0000033]
   guanosine (located in cytosol) => guanine (located in cytosol) + alpha-D-ribose 1-phosphate(2-) (located in cytosol) [GO_REF:0000033]
   occurs in: cytosol [GO_REF:0000033, PMID 16823372]
   part of: purine nucleobase salvage [GO_REF:0000111]

21. phosphopentomutase activity, enabled by pgm2 [biological aspect of ancestor, sequence similarity: GO_REF:0000024, GO_REF:0000033]
   alpha-D-ribose 1-phosphate(2-) (located in cytosol) => D-ribofuranose 5-phosphate(2-) (located in cytosol) [GO_REF:0000024, GO_REF:0000033]
   occurs in: cytosol [PMID 16823372]
   part of: purine ribonucleoside salvage [GO_REF:0000033]

22. guanine transmembrane transporter activity, enabled by SPBC887.17 [sequence similarity: GO_REF:0000024]
   guanine (located in extracellular matrix) => guanine (located in cytosol) [GO_REF:0000024]
   occurs in: plasma membrane [GO_REF:0000033]
   part of: guanine import across plasma membrane [GO_REF:0000111]